CD40LG
Type: protein
Organism: Homo sapiens
Identifier: P29965
Protein name: CD40 ligand

Targets:
CD40LG down-regulates PTPN7 (indirect). PMID 19047375
CD40LG up-regulates the activity of CD40 by binding. PMID 19426221, PMID 12324477
CD40LG represses the expression of IGSF6 by transcriptional regulation (indirect). PMID 9809579